MNXR109046: R04686

Reaction: cis-beta-D-glucosyl-2-hydroxycinnamate (MNXM1103327) = trans-beta-D-glucosyl-2-hydroxycinnamate (MNXM1369031)
Mass and charge balanced.
EC numbers: 5.2.1; 5.2.1.-

The same reaction in each source database:
- KEGG R04686: trans-beta-D-Glucosyl-2-hydroxycinnamate <=> cis-beta-D-Glucosyl-2-hydroxycinnamate
- MetaCyc RXN-8035: trans-beta-D-glucosyl-2-hydroxycinnamate => cis-beta-D-glucosyl-2-hydroxycinnamate
- ModelSEED rxn03203 (R04686): beta-D-Glucosyl-2-coumarate = beta-D-Glucosyl-2-coumarinate
- ModelSEED rxn33712 (RXN-8035; rxn1304_v): beta-D-Glucosyl-2-coumarate = beta-D-Glucosyl-2-coumarinate
- ModelSEED rxn33811 (RXN-8035; rxn1304_p): beta-D-Glucosyl-2-coumarate = beta-D-Glucosyl-2-coumarinate
